Data on one enzyme class from the literature (BRENDA) (part 7 of 11)
Reaction: Hydrolysis of (1->4)-beta-D-xylans, to remove successive D-xylose residues from the non-reducing termini
Natural substrates and products in Bacillus pumilus: xylobiose + H2O -> beta-D-xylose + D-xylose [Xu 1991]
Substrates and products in Bacillus pumilus: p-nitrophenyl beta-D-xyloside + H2O -> p-nitrophenol + beta-D-xylose [Xu 1991]; p-nitrophenyl beta-D-xylopyranoside + H2O -> p-nitrophenol + beta-D-xylopyranose [Kersters-Hilderson 1984]; 6-bromo-2-naphthyl beta-D-xylopyranoside + H2O -> 6-bromo-2-naphthol + beta-D-xylopyranose [Panbangred 1983]; xylobiose + H2O -> 2 D-xylose [Park 2017]
Inhibitors (-) in Bacillus pumilus: p-nitrophenyl beta-D-xyloside (inhibition at 6.2 mM) [Xu 1991]; xylobiose (inhibition at 45 mM) [Xu 1991]; 5,5'-dithiobis(2-nitrobenzoic acid) (rapid inactivation by modification of an essential thiol group) [Kersters-Hilderson 1984]; diethyldicarbonate (inactivation indicates a carbethoxylation of histidine residues) [Kersters-Hilderson 1984]; methylmethanethiolsulfonate (rapid decrease in activity, treatment with dithiothreitol restores activity to about 75%) [Kersters-Hilderson 1984]; n-butyl beta-D-xylopyranoside (pH above 7.5 affects the binding of the competitive inhibitor) [Kersters-Hilderson 1984]
KM in Bacillus pumilus: 3.9 mM for p-nitrophenyl beta-D-xyloside (overexpressed enzyme) [Xu 1991]; 8.9 mM for xylobiose (overexpressed enzyme) [Xu 1991]
Specific activity in Bacillus pumilus: 25.2 µmol/min/mg (native enzyme) [Xu 1991]; 28.3 µmol/min/mg (overexpressed enzyme) [Xu 1991]
Localisation in Bacillus pumilus: intracellular [Xu 1991, Kersters-Hilderson 1984]
Source tissue in Bacillus pumilus: cell culture [Xu 1991]; cell culture (enzyme production induced in xylan or xylose media) [Kersters-Hilderson 1984]
Subunits in Bacillus pumilus: oligomer (tetramer or trimer of 3-4 identical subunits of 56000-62000, SDS-PAGE) [Xu 1991]
Molecular weight in Bacillus pumilus: 190000 Da (gel filtration, SDS-PAGE) [Xu 1991]
pH optimum in Bacillus pumilus: 7 [Xu 1991]
Temperature optimum in Bacillus pumilus: 37 °C [Xu 1991]
pH stability in Bacillus pumilus: 7.5 (activity decreases above, involvement of an essential acid-base group, which is protonated for catalysis) [Kersters-Hilderson 1984]
Thermal stability in Bacillus pumilus: 40 °C (stable up to) [Xu 1991]
Cloning in Bacillus pumilus: expression in Escherichia coli [Xu 1991, Panbangred 1983]; expressed in Escherichia coli BL21(DE3) cells [Park 2017]
Purification in Bacillus pumilus: to homogeneity by 6step chromatography techniques [Xu 1991]; Ni-NTA agarose column chromatography [Park 2017]
Substrates and products in Streptomyces sp.: 2-nitrophenyl beta-D-xylopyranoside + H2O -> 2-nitrophenol + D-xylose [Pinphanichakarn 2004]; 4-nitrophenyl alpha-L-arabinofuranoside + H2O -> 4-nitrophenol + alpha-L-arabinofuranose (low activity) [Pinphanichakarn 2004]; 4-nitrophenyl beta-D-xylopyranoside + H2O -> 4-nitrophenol + beta-D-xylose (best substrate) [Pinphanichakarn 2004]; xylan + H2O -> beta-D-xylose (from oat spelt or birchwood, low activity) [Pinphanichakarn 2004]
Activators (+) in Streptomyces sp.: 2-mercaptoethanol (activates 1.2fold at 10 mM) [Pinphanichakarn 2004]
Inhibitors (-) in Streptomyces sp.: Co2+ (81% inhibition at 1 mM) [Pinphanichakarn 2004]; Cu2+ (complete inhibition at 1 mM) [Pinphanichakarn 2004]; D-xylose (competitive) [Pinphanichakarn 2004]; Fe2+ (complete inhibition at 1 mM) [Pinphanichakarn 2004]; Hg2+ (complete inhibition at 1 mM) [Pinphanichakarn 2004]; NEM (80% inhibition at 1 mM) [Pinphanichakarn 2004]; Ni2+ (95% inhibition at 1 mM) [Pinphanichakarn 2004]; Zn2+ (complete inhibition at 1 mM) [Pinphanichakarn 2004]
Ki in Streptomyces sp.: 40 mM for D-xylose (pH 6.5, 55°C, versus 4-nitrophenyl-beta-D-xylopyranoside) [Pinphanichakarn 2004]
KM in Streptomyces sp.: 0.56 mM for 4-nitrophenyl-beta-D-xylopyranoside (pH 6.5, 55°C) [Pinphanichakarn 2004]; 0.94 mM for 2-nitrophenyl-beta-D-xylopyranoside (pH 6.5, 55°C) [Pinphanichakarn 2004]
Specific activity in Streptomyces sp.: 12.3 µmol/min/mg (purified native enzyme) [Pinphanichakarn 2004]
Source tissue in Streptomyces sp.: mycelium [Pinphanichakarn 2004]
Subunits in Streptomyces sp.: dimer (2 * 87000, SDS-PAGE) [Pinphanichakarn 2004]
Molecular weight in Streptomyces sp.: 87000 Da (2 * 87000, SDS-PAGE) [Pinphanichakarn 2004]; 173000 Da (gel filtration) [Pinphanichakarn 2004]
pH optimum in Streptomyces sp.: 6.5 [Pinphanichakarn 2004]
Temperature optimum in Streptomyces sp.: 55 °C [Pinphanichakarn 2004]
pH stability in Streptomyces sp.: 6-9 (30 min, stable) [Pinphanichakarn 2004]
Thermal stability in Streptomyces sp.: 50 °C (30 min, stable) [Pinphanichakarn 2004]
Cloning in Streptomyces sp.: gene bxl2, ORF2, DNA and amino acid sequence determination and analysis [Pinphanichakarn 2004]
Purification in Streptomyces sp.: native enzyme 9.3fold from mycelium, by ammonium sulfate fractionation, 2 steps of ion exchange chromatography, and gel filtration [Pinphanichakarn 2004]
Substrates and products in Prevotella ruminicola: 4-nitrophenyl alpha-L-arabinofuranoside + H2O -> 4-nitrophenol + alpha-L-arabinofuranose (poor substrate) [Dodd 2009]; 4-nitrophenyl beta-D-xylopyranoside + H2O -> 4-nitrophenol + beta-D-xylose [Dodd 2009]; no substrate: 4-nitrophenly-beta-D-glucopyranoside. When incubated in combination with bifunctional xylanase-ferulic acid esterase Xyn10D-Fae1A, Xyl3A improves the release of xylose monomers from a hemicellulosic xylan substrate, suggesting that these two enzymes function synergistically to depolymerize xylan [Dodd 2009]; xylobiose + H2O -> 2 D-xylose [Dodd 2009]; xylohexaose + H2O -> 6 D-xylose (sole products released are xylose monomers) [Dodd 2009]; xylopentaose + H2O -> 5 D-xylose (sole products released are xylose monomers) [Dodd 2009]; xylotetraose + 3 H2O -> 4 D-xylose [Dodd 2009]; xylotriose + H2O -> 3 D-xylose [Dodd 2009]
KM in Prevotella ruminicola: 1.8 mM for 4-nitrophenyl-beta-D-xylopyranoside (wild-type, pH 5.0, 37°C) [Dodd 2009]; 2 mM for 4-nitrophenyl-beta-D-xylopyranoside (mutant E594Q, pH 5.0, 37°C) [Dodd 2009]; 3.9 mM for 4-nitrophenyl-beta-D-xylopyranoside (mutant Y237F, pH 5.0, 37°C) [Dodd 2009]; 18 mM for 4-nitrophenyl-beta-D-xylopyranoside (mutant E616A, pH 5.0, 37°C) [Dodd 2009]
kcat in Prevotella ruminicola: 1.6 s-1 for 4-nitrophenyl-beta-D-xylopyranoside (mutant Y237F, pH 5.0, 37°C) [Dodd 2009]; 3.3 s-1 for 4-nitrophenyl-beta-D-xylopyranoside (mutant E616A, pH 5.0, 37°C) [Dodd 2009]; 9.7 s-1 for 4-nitrophenyl-beta-D-xylopyranoside (wild-type, pH 5.0, 37°C) [Dodd 2009]; 10 s-1 for 4-nitrophenyl-beta-D-xylopyranoside (mutant E594Q, pH 5.0, 37°C) [Dodd 2009]
kcat/KM in Prevotella ruminicola: 0.2 mM-1 s-1 for 4-nitrophenyl-beta-D-xylopyranoside (mutant E616A, pH 5.0, 37°C) [Dodd 2009]; 0.41 mM-1 s-1 for 4-nitrophenyl-beta-D-xylopyranoside (mutant Y237F, pH 5.0, 37°C) [Dodd 2009]; 5 mM-1 s-1 for 4-nitrophenyl-beta-D-xylopyranoside (mutant E594Q, pH 5.0, 37°C) [Dodd 2009]; 5.4 mM-1 s-1 for 4-nitrophenyl-beta-D-xylopyranoside (wild-type, pH 5.0, 37°C) [Dodd 2009]
Function in Prevotella ruminicola: physiological function (when incubated in combination with bifunctional xylanase-ferulic acid esterase Xyn10D-Fae1A, Xyl3A improves the release of xylose monomers from a hemicellulosic xylan substrate, suggesting that these two enzymes function synergistically to depolymerize xylan) [Dodd 2009]
Variants in Prevotella ruminicola: D269A (no catalytic activity) [Dodd 2009]; D269N (no catalytic activity) [Dodd 2009]; E594Q (activity similar to wild-type) [Dodd 2009]; E616A (about 5% of wild-type activity) [Dodd 2009]; R149L (no catalytic activity) [Dodd 2009]; Y237F (less than 10% of wild-type activity) [Dodd 2009]
Cloning in Prevotella ruminicola: ecxpression in Escherichia coli [Dodd 2009]
Substrates and products in Thermobifida halotolerans: 4-nitrophenyl beta-D-xyloside + H2O -> 4-nitrophenol + beta-D-xylose (the enzyme displays high catalytic activity (60%) in presence of 5-35% NaCl (w/v) or 1-20% ionic liquid (w/v) or 1-50 mM xylose) [Yin 2019]; no activity is found for beechwood xylan and cellobiose [Yin 2019]; p-nitrophenyl alpha-L-arabinoside + H2O -> 4-nitrophenol + alpha-L-arabinose (about 6% of the activity with 4-nitrophenyl beta-D-xylopyranoside) [Yin 2019]; xylobiose + H2O -> 2 beta-D-xylose (25% of the activity with 4-nitrophenyl beta-D-xylopyranoside) [Yin 2019]; xylotetraose + H2O -> xylotriose + beta-D-xylose (21% of the activity with 4-nitrophenyl beta-D-xylopyranoside) [Yin 2019]; xylotriose + 2 H2O -> 3 D-xylose (about 12.1% of the activity with 4-nitrophenyl beta-D-xylopyranoside) [Yin 2019]
Metals and ions in Thermobifida halotolerans: activity is not affected by K+, Mg2+, Fe2+, Fe3+, Ca2+, Co2+, Ba2+ [Yin 2019]; NaCl (the enzyme displays high catalytic activity (60%) in presence of 5-35% NaCl (w/v)) [Yin 2019]
KM in Thermobifida halotolerans: 0.42 mM for p-nitrophenyl alpha-L-arabinoside (55°C, pH 7.0) [Yin 2019]; 0.78 mM for 4-nitrophenyl beta-D-xyloside (55°C, pH 7.0) [Yin 2019]
kcat in Thermobifida halotolerans: 3.8 s-1 for p-nitrophenyl alpha-L-arabinoside (55°C, pH 7.0) [Yin 2019]; 50 s-1 for 4-nitrophenyl beta-D-xyloside (55°C, pH 7.0) [Yin 2019]
kcat/KM in Thermobifida halotolerans: 9 mM-1 s-1 for p-nitrophenyl alpha-L-arabinoside (55°C, pH 7.0) [Yin 2019]; 64.1 mM-1 s-1 for 4-nitrophenyl beta-D-xyloside (55°C, pH 7.0) [Yin 2019]
Subunits in Thermobifida halotolerans: monomer (1 * 61500) [Yin 2019]
Molecular weight in Thermobifida halotolerans: 61500 Da [Yin 2019]
pH optimum in Thermobifida halotolerans: 7 [Yin 2019]
pH range in Thermobifida halotolerans: 4-10.6 (the enzyme is notably active at pH 4-6 and pH 9-10. At pH 8.0 about 65% and 90% relative activity is detected in citrate buffer and borate buffer respectively. At pH 8.6 and 9.0 less than 65% relative activity is observed in borate buffer, while more than 85% is found in Gly-NaOH buffer. More than 60% relative activity is noted at pH 10.6) [Yin 2019]
Temperature optimum in Thermobifida halotolerans: 55 °C [Yin 2019]
Temperature range in Thermobifida halotolerans: 15-60 °C (15°C: 27 % of maximal activity, 25°C: 40% of maximal activity, 60°C: 60% of maximal activity) [Yin 2019]
pH stability in Thermobifida halotolerans: 4-12 (the enzyme retains more than 80% residual activity after incubation at pH range of 4.0 to 12.0 for 24 h) [Yin 2019]
Thermal stability in Thermobifida halotolerans: 40 °C (the enzyme retains more than 80% activity after incubation for 66 h) [Yin 2019]; 50 °C (the enzyme retains more than 80% activity after incubation for 66 h) [Yin 2019]; 55 °C (t1/2: 29.7 h. The enzyme retains 47% of its activity after 30 h incubation at 55°C, the enzyme retains 90% of its activity after 24 h incubation at 55°C) [Yin 2019]; 60 °C (t1/2: 4.8 h) [Yin 2019]
Cloning in Thermobifida halotolerans: overexpression in Escherichia coli [Yin 2019]
Application in Thermobifida halotolerans: degradation (the enzyme has potential for promoting hemicellulose degradation and other industrial applications) [Yin 2019]
Natural substrates and products in Blastobotrys adeninivorans: xylo-oligosaccharides + H2O -> beta-D-xylose + ? [Buttner 1992]; xylobiose + H2O -> beta-D-xylose + D-xylose [Buttner 1992]
Substrates and products in Blastobotrys adeninivorans: methyl-beta-D-xyloside + H2O -> beta-D-xylose + methanol [Buttner 1992]; p-nitrophenyl beta-D-xylopyranoside + H2O -> p-nitrophenol + beta-D-xylopyranose (high activity) [Buttner 1992]
Inhibitors (-) in Blastobotrys adeninivorans: beta-D-xylose (competitive inhibition) [Buttner 1992]
KM in Blastobotrys adeninivorans: 0.23 mM for p-nitrophenyl beta-D-xylopyranoside (for beta-xylosidase 1) [Buttner 1992]; 0.26 mM for p-nitrophenyl beta-D-xylopyranoside (for beta-xylosidase 2) [Buttner 1992]
Specific activity in Blastobotrys adeninivorans: 21.1 µmol/min/mg (extracellular beta-xylosidase 2) [Buttner 1992]; 21.8 µmol/min/mg (intracellular beta-xylosidase 2) [Buttner 1992]; 23.7 µmol/min/mg (cell-wall bound enzyme) [Buttner 1992]; 26.6 µmol/min/mg (intracellular beta-xylosidase 1) [Buttner 1992]; 27.1 µmol/min/mg (extracellular beta-xylosidase 1) [Buttner 1992]
Localisation in Blastobotrys adeninivorans: cell wall [Buttner 1992]; extracellular [Buttner 1992]; intracellular [Buttner 1992]
Source tissue in Blastobotrys adeninivorans: cell culture (synthesis of enzyme only in xylose or methyl-beta-D-xylopyranoside media) [Buttner 1992]
Post-translational modification in Blastobotrys adeninivorans: glycoprotein (active enzyme after deglycosylation by endoglycosidase H) [Buttner 1992]
Subunits in Blastobotrys adeninivorans: dimer (2 * 60000-75000, beta-xylosidase-2, SDS-PAGE) [Buttner 1992]; monomer (1 * 60000-75000, beta-xylosidase-1, SDS-PAGE, gel filtration) [Buttner 1992]
Molecular weight in Blastobotrys adeninivorans: 75000 Da (extra- and intracellular activity of beta-xylosidase-1, gel filtration, SDS-PAGE) [Buttner 1992]; 160000 Da (beta-xylosidase-2, gel filtration, SDS-PAGE) [Buttner 1992]
pH optimum in Blastobotrys adeninivorans: 4.6-5.2 [Buttner 1992]
pH range in Blastobotrys adeninivorans: 4.1-6.4 (50% activity at pH 4.1 and 6.4) [Buttner 1992]
Temperature optimum in Blastobotrys adeninivorans: 55-64 °C [Buttner 1992]
pH stability in Blastobotrys adeninivorans: 5 (more stable than at pH 4.1) [Buttner 1992]
Purification in Blastobotrys adeninivorans: to homogeneity by chromatography steps, separation of beta-xylosidase 1 and beta-xylosidase 2 [Buttner 1992]
Substrates and products in Zea mays: 4-nitrophenyl beta-D-xylopyranoside + H2O -> 4-nitrophenol + beta-D-xylose [Han 2010]; no substrate: xylan, 4-nitrophenyl-beta-D-cellobiose, 4-nitrophenyl-alpha-L-arabinofuranoside, carboxymethycellulose [Han 2010]; xylobiose + H2O -> 2 D-xylose [Han 2010]; xylopentaose + H2O -> 5 D-xylose [Han 2010]; xylotetraose + 3 H2O -> 4 D-xylose [Han 2010]; xylotriose + H2O -> 3 D-xylose [Han 2010]
Metals and ions in Zea mays: K+ (10 mM, 130% of initial activity) [Han 2010]; Li+ (10 mM, 147% of initial activity) [Han 2010]; Mn2+ (10 mM, 122% of initial activity) [Han 2010]; Na+ (10 mM, 126% of initial activity) [Han 2010]
Inhibitors (-) in Zea mays: 2-mercaptoethanol (10 mM, 42% residual activity) [Han 2010]; Ag+ (10 mM, 10% residual activity) [Han 2010]; Cu2+ (10 mM, 22% residual activity) [Han 2010]; EDTA (10 mM, 36% residual activity) [Han 2010]; Hg2+ (10 mM, 8% residual activity) [Han 2010]; Ni2+ (10 mM, 13% residual activity) [Han 2010]
KM in Zea mays: 2.5 mM for 4-nitrophenyl-beta-D-xylopyranoside (pH 5.0, 37°C) [Han 2010]
kcat in Zea mays: 6.5 s-1 for 4-nitrophenyl-beta-D-xylopyranoside (pH 5.0, 37°C) [Han 2010]
Localisation in Zea mays: cell wall [Han 2010]
Subunits in Zea mays: x * 68500, SDS-PAGE [Han 2010]
Molecular weight in Zea mays: 68500 Da (x * 68500, SDS-PAGE) [Han 2010]
pH optimum in Zea mays: 4.5 [Han 2010]
Temperature optimum in Zea mays: 37 °C [Han 2010]
Temperature range in Zea mays: 30-50 °C [Han 2010]
Thermal stability in Zea mays: 45 °C (30 min, 13.6% loss of activity) [Han 2010]; 50 °C (30 min, loss of 20% of activity) [Han 2010]
Application in Zea mays: degradation (in hydrolysis of corn stover hemicellulose, the xylose production increases by 94.9% and 140% when Trichoderma reesei hemicellulase is supplemented with purified beta-xylosidase and crude cell wall proteins of corn stover, respectively) [Han 2010]
Natural substrates and products in Cucumis sativus: xylo-oligosaccharides + H2O -> beta-D-xylose + ? (beta-xylosidase A) [Mujer 1991]; xylo-oligosaccharides + H2O -> beta-D-xylose + ? (derived from xylan) [Mujer 1991]
Substrates and products in Cucumis sativus: p-nitrophenyl beta-D-xylopyranoside + H2O -> p-nitrophenol + beta-D-xylopyranose [Mujer 1991]
Inhibitors (-) in Cucumis sativus: Ag+ (competitve inhibition) [Mujer 1991]; beta-D-xylose (43% competitive inhibition at 20 mM for beta-xylosidase A) [Mujer 1991]; Hg2+ (competitive inhibition) [Mujer 1991]; iodoacetate (inhibition of beta-xylosidase A) [Mujer 1991]; p-chloromercuribenzoate (inhibition of beta-xylosidase A) [Mujer 1991]
KM in Cucumis sativus: 1.5 mM for p-nitrophenyl beta-D-xylopyranoside (xylosidase A) [Mujer 1991]; 5.4 mM for p-nitrophenyl beta-D-xylopyranoside (xylosidase B) [Mujer 1991]
Specific activity in Cucumis sativus: 21.3 µmol/min/mg (beta-xylosidase A) [Mujer 1991]
Localisation in Cucumis sativus: intracellular [Mujer 1991]
Source tissue in Cucumis sativus: seed [Mujer 1991]
Post-translational modification in Cucumis sativus: glycoprotein [Mujer 1991]
Molecular weight in Cucumis sativus: 68000 Da (both beta-xylosidase A and B, SDS-PAGE, gel filtration) [Mujer 1991]
pH optimum in Cucumis sativus: 4.5 (both xylosidase A and B) [Mujer 1991]
pH range in Cucumis sativus: 4-8 (fully active, beta-xylosidase A) [Mujer 1991]
Temperature optimum in Cucumis sativus: 50 °C (xylosidase B) [Mujer 1991]; 68 °C (xylosidase A) [Mujer 1991]
pH stability in Cucumis sativus: 3 (18% of original activity remains) [Mujer 1991]
Thermal stability in Cucumis sativus: 75 °C (inactivated after 30 min) [Mujer 1991]
Stability in Cucumis sativus: xylose protects against thermal inactivation [Mujer 1991]
Purification in Cucumis sativus: near homogeneity for beta-xylosidase A, partial for beta-xylosidase B [Mujer 1991]
Substrates and products in Streptomyces thermoviolaceus: 4-nitrophenyl beta-D-glucopyranoside + H2O -> 4-nitrophenol + D-glucopyranose (2.5% of the acticvity with p-nitrophenyl-beta-D-xylopyranoside) [Tsujibo 2001]; p-nitrophenyl-beta-D-arabinofuranoside + H2O -> p-nitrophenol + beta-D-arabinofuranose (8.8% of the acticvity with p-nitrophenyl-beta-D-xylopyranoside) [Tsujibo 2001]; p-nitrophenyl-beta-D-xylopyranoside + H2O -> p-nitrophenol + beta-D-xylopyranose [Tsujibo 2001]
Metals and ions in Streptomyces thermoviolaceus: CaCl2 (1 mM, 35% activation) [Tsujibo 2001]; CoCl2 (1 mM, 42% activation) [Tsujibo 2001]
Activators (+) in Streptomyces thermoviolaceus: dithiothreitol (1 mM, 9% activation) [Tsujibo 2001]
Inhibitors (-) in Streptomyces thermoviolaceus: AgNO3 (1 mM, 64% inhibition) [Tsujibo 2001]; CdCl2 (1 mM, 82% inhibition) [Tsujibo 2001]; CuCl2 (1 mM, 83% inhibition) [Tsujibo 2001]; HgCl2 (1 mM, 79% inhibition) [Tsujibo 2001]; NiCl2 (1 mM, 70% inhibition) [Tsujibo 2001]; p-chloro-mercuribenzoate (1 mM, 80% inhibition) [Tsujibo 2001]
Subunits in Streptomyces thermoviolaceus: monomer (1 * 82000, SDS-PAGE) [Tsujibo 2001]; x * 82000, SDS-PAGE [Morioka 2010]
Molecular weight in Streptomyces thermoviolaceus: 82000 Da (1 * 82000, SDS-PAGE) [Tsujibo 2001]; 83000 Da (gel filtration) [Tsujibo 2001]; 82000 Da (x * 82000, SDS-PAGE) [Morioka 2010]
pH range in Streptomyces thermoviolaceus: 6-7 [Tsujibo 2001]
Temperature range in Streptomyces thermoviolaceus: 40-50 °C [Tsujibo 2001]
Crystal structure in Streptomyces thermoviolaceus: vapour-diffusion method at 289 K, resolution to 2.5 A. Crystals belong to the monoclinic space group C2, with unit-cell parameters a 142.2 A, b 129.5 A, c 01.4 A , beta 119.8° [Morioka 2010]
Cloning in Streptomyces thermoviolaceus: expression in Escherichia coli [Morioka 2010]
Purification in Streptomyces thermoviolaceus: partial [Tsujibo 2001]; recombinant protein [Morioka 2010]
Substrates and products in Penicillium oxalicum: 4-nitrophenyl beta-D-xylopyranoside + H2O -> 4-nitrophenol + beta-D-xylopyranose [Ye 2017]; no activity with 4-nitrophenyl-beta-D-glucopyranoside, 4-nitrophenyl-L-arabinofuranoside, 4-nitrophenyl-D-cellobioside, sugarcane bagasse xylan, corncob xylan, beechwood xylan, glucan, mannan, polygalactose and arabinan [Ye 2017]
Metals and ions in Penicillium oxalicum: Mn2+, Ca2+, Fe3+, Co2+ and Zn2+ have no effects on enzyme activity [Ye 2017]
Inhibitors (-) in Penicillium oxalicum: Ba2+ (about 38% residual activity at 5 mM) [Ye 2017]; Cu2+ (about 80% residual activity at 5 mM) [Ye 2017]; D-xylose (about 55% residual activity in the presence of 20 mM xylose) [Ye 2017]; EDTA (about 75% residual activity at 5 mM) [Ye 2017]; K+ (about 77% residual activity at 5 mM) [Ye 2017]; not inhibited by glucose, arabinose, mannose, and galactose [Ye 2017]; Pb2+ (about 40% residual activity at 5 mM) [Ye 2017]; SDS (about 42% residual activity at 5 mM) [Ye 2017]
Ki in Penicillium oxalicum: 28.09 mM for D-xylose (at pH 7.0 and 50°C) [Ye 2017]
KM in Penicillium oxalicum: 4.05 mM for 4-nitrophenyl beta-D-xylopyranoside (at pH 7.0 and 50°C) [Ye 2017]
Subunits in Penicillium oxalicum: x * 45000, SDS-PAGE [Ye 2017]; x * 38610, calculated from amino acid sequence [Ye 2017]
pH optimum in Penicillium oxalicum: 7 [Ye 2017]
pH range in Penicillium oxalicum: 6-9 (the enzyme retains 76.35% and 55.85% of catalytic activities at pH 6.0 and 9.0, respectively) [Ye 2017]
Temperature optimum in Penicillium oxalicum: 50 °C [Ye 2017]
Temperature range in Penicillium oxalicum: 30-60 °C (more than 40% activity between 30 and 60°C) [Ye 2017]
pH stability in Penicillium oxalicum: 6-9 (the enzyme is relatively stable in the range of pH 6.0 to 9.0, retaining more than 61% residual activity after 30 min of incubation) [Ye 2017]
Thermal stability in Penicillium oxalicum: 30-50 °C (the enzyme remains stable up to 50°C after 30 min of incubation but the activity rapidly decreases when the temperature above 50°C) [Ye 2017]
Cloning in Penicillium oxalicum: expressed in Pichia pastoris [Ye 2017]
Purification in Penicillium oxalicum: HisTrap column chromatography [Ye 2017]
Natural substrates and products in Athelia rolfsii: xylan + H2O -> beta-D-xylose + ? (traces of xylanase activity) [Lachke 1988]; xylo-oligosaccharides + H2O -> beta-D-xylose + ? [Lachke 1988]; xylobiose + H2O -> beta-D-xylose + D-xylose (transxylosylation activity) [Lachke 1988]
Substrates and products in Athelia rolfsii: o-nitrophenyl beta-D-xylopyranoside + H2O -> o-nitrophenol + beta-D-xylopyranose [Lachke 1988]; p-nitrophenyl beta-D-xylopyranoside + H2O -> p-nitrophenol + beta-D-xylopyranose [Lachke 1988]
Inhibitors (-) in Athelia rolfsii: Ag+ (78% inhibition at 2 mM) [Lachke 1988]; beta-D-xylose (8-15% inhibition at 1-3 mM) [Lachke 1988]; Cu2+ (30% inhibition at 2 mM) [Lachke 1988]; Hg2+ (complete inhibition at 2 mM) [Lachke 1988]; iodoacetamide (highly inhibitory) [Lachke 1988]; N-bromosuccinimide (highly inhibitory at 1-2 mM) [Lachke 1988]; p-hydroxymercuribenzoate (highly inhibitory at 1-2 mM) [Lachke 1988]
KM in Athelia rolfsii: 0.038 mM for p-nitrophenyl beta-D-xylopyranoside [Lachke 1988]
Specific activity in Athelia rolfsii: 1.25 µmol/min/mg [Lachke 1988]
Localisation in Athelia rolfsii: extracellular [Lachke 1988]
Source tissue in Athelia rolfsii: cell culture [Lachke 1988]
Subunits in Athelia rolfsii: monomer (1 * 170000-180000, gel filtration, SDS-PAGE) [Lachke 1988]
Molecular weight in Athelia rolfsii: 170000-180000 Da (gel filtration, SDS-PAGE) [Lachke 1988]
pH optimum in Athelia rolfsii: 4.5 [Lachke 1988]
Temperature optimum in Athelia rolfsii: 50 °C [Lachke 1988]
pH stability in Athelia rolfsii: 4-5 (stable within, not active below pH 2.5 or above pH 6.5) [Lachke 1988]
Thermal stability in Athelia rolfsii: 50 °C (retains 92% of its activity for 90 min) [Lachke 1988]
Stability in Athelia rolfsii: no loss of activity if stored at -15°C at pH 4.5 [Lachke 1988]
Purification in Athelia rolfsii: to homogeneity by 2step chromatography, isoelectric focusing [Lachke 1988]
Natural substrates and products in Termitomyces clypeatus: xylo-oligosaccharides + H2O -> beta-D-xylose + ? (derived from xylan) [Bhattacharyya 1997]; xylobiose + H2O -> beta-D-xylose + D-xylose [Bhattacharyya 1997]
Substrates and products in Termitomyces clypeatus: methyl-beta-D-xyloside + H2O -> beta-D-xylose + methanol [Bhattacharyya 1997]; p-nitrophenyl beta-D-xyloside + H2O -> p-nitrophenol + beta-D-xylose [Bhattacharyya 1997]
Inhibitors (-) in Termitomyces clypeatus: Ag+ (total inhibition at 10 mM) [Bhattacharyya 1997]; beta-D-xylose (50% inhibition at 10 mM) [Bhattacharyya 1997]; Cu2+ (total inhibition at 10 mM) [Bhattacharyya 1997]; Fe2+ (total inhibition at 10 mM) [Bhattacharyya 1997]; guanidinium hydrochloride (50% inhibition at 3 M) [Bhattacharyya 1997]; SDS (100% inhibition at 0.2%, w/v) [Bhattacharyya 1997]; Urea (100% inhibition at 3 M) [Bhattacharyya 1997]
Ki in Termitomyces clypeatus: 3 mM for guanidinium hydrochloride [Bhattacharyya 1997]; 10 mM for beta-D-xylose [Bhattacharyya 1997]
KM in Termitomyces clypeatus: 0.4 mM for p-nitrophenyl beta-D-xyloside [Bhattacharyya 1997]
Specific activity in Termitomyces clypeatus: 94 µmol/min/mg [Bhattacharyya 1997]
Localisation in Termitomyces clypeatus: extracellular [Bhattacharyya 1997]
Source tissue in Termitomyces clypeatus: mycelium (highest enzyme production in xylan medium) [Bhattacharyya 1997]
Subunits in Termitomyces clypeatus: monomer (1 * 94000, SDS-PAGE, gel filtration) [Bhattacharyya 1997]
Molecular weight in Termitomyces clypeatus: 94000 Da (SDS-PAGE, gel filtration) [Bhattacharyya 1997]
pH optimum in Termitomyces clypeatus: 5 [Bhattacharyya 1997]
Temperature optimum in Termitomyces clypeatus: 60 °C [Bhattacharyya 1997]
Stability in Termitomyces clypeatus: improved pH- and temperature-stability as native sucrase-cellobiase-xylosidase aggregate [Bhattacharyya 1997]
Purification in Termitomyces clypeatus: to homogeneity, 4step chromatography techniques [Bhattacharyya 1997]
Natural substrates and products in Neocallimastix frontalis: beta-1,4-xylan + H2O -> beta-D-xylose + ? [Hebraud 1990]; xylan + H2O -> beta-D-xylose + ? (complete degration of xylan requires synergistic action of two types of enzyme, endo-1,4-xylanase to form xylooligosaccharides and beta-D-xylosidase, which hydrolyses xylooligosaccharides to xylose) [Hebraud 1990]
Substrates and products in Neocallimastix frontalis: p-nitrophenyl beta-D-xylopyranoside + H2O -> p-nitrophenol + beta-D-xylopyranose [Hebraud 1990]
Metals and ions in Neocallimastix frontalis: Ca2+ [Hebraud 1990]; Co2+ [Hebraud 1990]; Mg2+ [Hebraud 1990]; Mn2+ (considerable increase of activity) [Hebraud 1990]
Inhibitors (-) in Neocallimastix frontalis: Cu2+ (50% inhibition) [Hebraud 1990]; Hg2+ (complete inhibition) [Hebraud 1990]; p-chloromercuribenzoate (complete inhibition) [Hebraud 1990]; SDS (complete inhibition) [Hebraud 1990]
KM in Neocallimastix frontalis: 122 mM for p-nitrophenyl beta-D-xylopyranoside [Hebraud 1990]
Specific activity in Neocallimastix frontalis: 4.3 µmol/min/mg [Hebraud 1990]
Localisation in Neocallimastix frontalis: extracellular [Hebraud 1990]
Source tissue in Neocallimastix frontalis: zoospore (zoospore culture, induction of enzyme production highest in cellubiose/xylan medium) [Hebraud 1990]
Subunits in Neocallimastix frontalis: dimer (2 * 90000, SDS-PAGE) [Hebraud 1990]
Molecular weight in Neocallimastix frontalis: 90000 Da (2 * 90000, SDS-PAGE) [Hebraud 1990]; 180000 Da (gel filtration, SDS-PAGE) [Hebraud 1990]
pH optimum in Neocallimastix frontalis: 6-6.5 [Hebraud 1990]
Temperature optimum in Neocallimastix frontalis: 35 °C [Hebraud 1990]
pH stability in Neocallimastix frontalis: 6-6.5 (stable during 1 h at 20°C) [Hebraud 1990]
Thermal stability in Neocallimastix frontalis: 35 °C (rapid decrease of activity above and below) [Hebraud 1990]
Purification in Neocallimastix frontalis: to homogeneity by 2step chromatography and isoelectric focusing [Hebraud 1990]

Enzyme: EC 3.2.1.37: xylan 1,4-beta-xylosidase.
Protein in Bacillus pumilus: studied in [Xu 1991, Kersters-Hilderson 1984, Panbangred 1983, Park 2017]
Names used in Bacillus pumilus: beta-xylosidase [Park 2017]
Protein in Streptomyces sp.: Q7X508 (gene bxl2) [Pinphanichakarn 2004]
Names used in Streptomyces sp.: beta-xylosidase [Pinphanichakarn 2004]; xylanase [Pinphanichakarn 2004]
Protein in Prevotella ruminicola: xyl3A (D5EY15) (isoform Xyl3A) [Dodd 2009]
Names used in Prevotella ruminicola: Xyl3A [Dodd 2009]
Protein in Thermobifida halotolerans: A0A399G7U0 [Yin 2019]
Names used in Thermobifida halotolerans: Thxyl43A [Yin 2019]; xyl43A [Yin 2019]
Protein in Blastobotrys adeninivorans: yeast [Buttner 1992]
Names used in Blastobotrys adeninivorans: beta-xylosidase-1 [Buttner 1992]; beta-xylosidase-2 [Buttner 1992]
Protein in Zea mays: studied in [Han 2010]
Protein in Cucumis sativus: studied in [Mujer 1991]
Names used in Cucumis sativus: beta-xylosidase A [Mujer 1991]; beta-xylosidase B [Mujer 1991]
Protein in Streptomyces thermoviolaceus: bxlA (Q76BU6) (OPC-520, growth on xylan or xylooligosaccharides) [Tsujibo 2001]; bxlA (Q76BU6) [Morioka 2010]
Names used in Streptomyces thermoviolaceus: BlxA [Morioka 2010]
Protein in Penicillium oxalicum: PDE_06306 (S7ZRR2) [Ye 2017]
Names used in Penicillium oxalicum: beta-xylosidase [Ye 2017]; xyl43 [Ye 2017]
Protein in Athelia rolfsii: studied in [Lachke 1988]
Protein in Termitomyces clypeatus: studied in [Bhattacharyya 1997]
Protein in Neocallimastix frontalis: studied in [Hebraud 1990]

References:
[Bhattacharyya 1997] Bhattacharyya, S.; Khowala, S.; Kumar, A.; Sengupta, S. Purification and characterization of an extracellular beta-xylosidase of Termitomyces clypeatus (1997), Biotechnol. Prog., 13, 822-827.
[Buttner 1992] Buttner, R.; Bode, R. Purification and characterization of beta-xylosidase activities from yeast Arxula adeninivorans (1992), J. Basic Microbiol., 32, 159-166.
[Xu 1991] Xu, W.Z.; Shima, Y.; Negoro, S.; Urabe, I. Sequence and properties of beta-xylosidase from Bacillus pumilus IPO. Contradiction of the previous nucleotide sequence (1991), Eur. J. Biochem., 202, 1197-1203.
[Mujer 1991] Mujer, C.V.; Miller, A.R. Purification and properties of beta-xylosidase isoenzymes from cucumber seeds (1991), Physiol. Plant., 82, 367-376.
[Hebraud 1990] Hebraud, M.; Fevre, M. Purification and characterization of an extracellular beta-xylosidase from rumen anaerobic fungus Neocallimastix frontalis (1990), FEMS Microbiol. Lett., 72, 11-16.
[Lachke 1988] Lachke, A.H. 1,4-beta-D-Xylan xylohydrolase of Sclerotium rolfsii (1988), Methods Enzymol., 160, 679-684.
[Kersters-Hilderson 1984] Kersters-Hilderson, H.; Van Doorslaer, E.; Lippens, M.; De Bruyne, C.K. The pH dependence and group modification of beta-D-xylosidase from Bacillus pumilus: Evidence for sulfhydryl and histidyl groups (1984), Arch. Biochem. Biophys., 234, 61-72.
[Panbangred 1983] Panbangred, W.; Kondo, T.; Negoro, S.; Shinmyo, A.; Okada, H. Molecular cloning of the genes for xylan degradation of Bacillus pumilus and their expression in Escherichia coli (1983), Mol. Gen. Genet., 192, 335-341.
[Tsujibo 2001] Tsujibo, H.; Takada, C.; Tsuji, A.; Kosaka, M.; Miyamoto, K.; Inamori, Y. Cloning, sequencing, and expression of the gene encoding an intracellular beta-D-xylosidase from Streptomyces thermoviolaceus OPC-520 (2001), Biosci. Biotechnol. Biochem., 65, 1824-1831.
[Pinphanichakarn 2004] Pinphanichakarn, P.; Tangsakul, T.; Thongnumwon, T.; Talawanich, Y.; Thamchaipenet, A. Purification and characterization of ?-xylosidase from Streptomyces sp. CH7 and its gene sequence analysis. (2004), World J. Microbiol. Biotechnol., 20, 727-733.
[Dodd 2009] Dodd, D.; Kocherginskaya, S.A.; Spies, M.A.; Beery, K.E.; Abbas, C.A.; Mackie, R.I.; Cann, I.K. Biochemical analysis of a beta-D-xylosidase and a bifunctional xylanase-ferulic acid esterase from a xylanolytic gene cluster in Prevotella ruminicola 23 (2009), J. Bacteriol., 191, 3328-3338.
[Han 2010] Han, Y.; Chen, H. A beta-xylosidase from cell wall of maize: Purification, properties and its use in hydrolysis of plant cell wall (2010), J. Mol. Catal. B, 63, 135-140.
[Morioka 2010] Morioka, H.; Miki, Y.; Saito, K.; Tomoo, K.; Ishida, T.; Hasegawa, T.; Yamano, A.; Takada, C.; Miyamoto, K.; Tsujibo, H. Crystallization and preliminary X-ray crystallographic analysis of BxlA, an intracellular beta-D-xylosidase from Streptomyces thermoviolaceus OPC-520 (2010), Acta Crystallogr. Sect. F, 66, 791-793.
[Park 2017] Park, C.; Choi, J.; Kyung, M.; Seo, S.; Jo, S.; Lee, K.; Kim, P.; Wang, N.; Jung, S.; Mun, S. Application of Bacillus pumilus beta-xylosidase reaction and simulated moving bed purification to efficient production of high-purity xylobiose from xylose (2017), J. Ind. Eng. Chem., 47, 431-438 .
[Ye 2017] Ye, Y.; Li, X.; Zhao, J. Production and characteristics of a novel xylose- and alkali-tolerant GH 43 beta-xylosidase from Penicillium oxalicum for promoting hemicellulose degradation (2017), Sci. Rep., 7, 11600 .
[Yin 2019] Yin, Y.R.; Xian, W.D.; Han, M.X.; Zhou, E.M.; Liu, L.; Alkhalifah, D.H.M.; Hozzein, W.N.; Xiao, M.; Li, W.J. Expression and characterisation of a pH and salt tolerant, thermostable and xylose tolerant recombinant GH43 beta-xylosidase from Thermobifida halotolerans YIM 90462T for promoting hemicellulose degradation (2019), Antonie van Leeuwenhoek, 112, 339-350 .